Target: CCL7
Organism: Homo sapiens
Identifier: P80098
Protein name: C-C motif chemokine 7

Regulation collected from pathway and interaction resources:
MMP1 (Interstitial collagenase) acts on CCL7 [HPRD, HPRD-phos; PMID 10947989, 12149192]
MMP13 (Collagenase 3) acts on CCL7 [HPRD, HPRD-phos; PMID 10947989, 12149192]
MMP14 (Matrix metalloproteinase-14) acts on CCL7 [HPRD, HPRD-phos; PMID 10947989, 12149192]
MMP2 (72 kDa type IV collagenase) acts on CCL7 [HINT, HPRD, HPRD-phos, InnateDB, Lit-BM-17; PMID 10947989, 12149192]
MMP3 (Stromelysin-1) acts on CCL7 [HPRD, HPRD-phos; PMID 10947989, 12149192]
Signalling regulators without a cited paper, each activates CCL7: IFNB1 [Wang]
BCL6 (B-cell lymphoma 6 protein) induces transcription of CCL7 [CytReg; PMID 21106671, 21801248]
FOSB+JUN complex induces transcription of CCL7 [CytReg, ExTRI; PMID 19299558, 7594502]
FOSB+JUNB complex induces transcription of CCL7 [CytReg, ExTRI; PMID 19299558, 7594502]
FOSB+JUND complex induces transcription of CCL7 [CytReg, ExTRI; PMID 19299558, 7594502]
FOSL1+JUN complex induces transcription of CCL7 [CytReg, ExTRI; PMID 19299558, 7594502]
FOSL1+JUNB complex induces transcription of CCL7 [CytReg, ExTRI; PMID 19299558, 7594502]
FOSL1+JUND complex induces transcription of CCL7 [CytReg, ExTRI; PMID 19299558, 7594502]
FOSL2+JUN complex induces transcription of CCL7 [CytReg, ExTRI; PMID 19299558, 7594502]
FOSL2+JUNB complex induces transcription of CCL7 [CytReg, ExTRI; PMID 19299558, 7594502]
FOSL2+JUND complex induces transcription of CCL7 [CytReg, ExTRI; PMID 19299558, 7594502]
FOS+JUN complex induces transcription of CCL7 [CytReg, ExTRI; PMID 19299558, 7594502]
FOS+JUNB complex induces transcription of CCL7 [CytReg, ExTRI; PMID 19299558, 7594502]
FOS+JUND complex induces transcription of CCL7 [CytReg, ExTRI; PMID 19299558, 7594502]
JUN complex induces transcription of CCL7 [CytReg, ExTRI; PMID 19299558, 7594502]
JUNB complex induces transcription of CCL7 [CytReg, ExTRI; PMID 19299558, 7594502]
JUNB+JUND complex induces transcription of CCL7 [CytReg, ExTRI; PMID 19299558, 7594502]
JUND complex induces transcription of CCL7 [CytReg, ExTRI; PMID 19299558, 7594502]
JUN+JUNB complex induces transcription of CCL7 [CytReg, ExTRI; PMID 19299558, 7594502]
JUN+JUND complex induces transcription of CCL7 [CytReg, ExTRI; PMID 19299558, 7594502]
CTNNB1 (Catenin beta-1) represses transcription of CCL7 [TFactS; PMID 11118053]
ESR1 (Estrogen receptor) induces transcription of CCL7 [HTRI, HTRIdb, DoRothEA confidence D; PMID 20034404]
ETV5 (ETS translocation variant 5) induces transcription of CCL7 [CytReg; PMID 20799334]
ETV6 (Transcription factor ETV6) induces transcription of CCL7 [CytReg; PMID 19299558]
JUN (Transcription factor Jun) induces transcription of CCL7 [CytReg, RegNetwork, TRED, DoRothEA confidence D; PMID 19299558]
LEF1 (Lymphoid enhancer-binding factor 1) induces transcription of CCL7 [CytReg, RegNetwork, TFactS, TRED, TRRUST, DoRothEA confidence A; PMID 11118053]
STAT6 (Signal transducer and activator of transcription 6) represses transcription of CCL7 [CytReg; PMID 21801248]
hsa-let-7f-5p targets the mRNA of CCL7 [miRTarBase; PMID 22894925]
Cleavage at Gly27 by MMP1 [HPRD; PMID 10947989, 12149192]; MMP2 [HPRD; PMID 10947989, 12149192]; MMP3 [HPRD; PMID 10947989, 12149192]; MMP13 [HPRD; PMID 10947989, 12149192]; MMP14 [HPRD; PMID 10947989, 12149192]
Binding partners, no direction known: CCL7 [HINT, HPRD; PMID 35217625, 9109648]; CEBPB [KEGG]; FEZ1 [HPRD, SPIKE; PMID 16169070]; FOS [KEGG]; NFKB1 [KEGG]; TLE5 [HPRD, SPIKE; PMID 16169070, 16713569]

Intercellular roles and location: extracellular, intracellular, ligand, secreted